SynGO synapse annotation of Mapk10
GO-CAM causal activity model. Organism: Rattus norvegicus.
Rationale: Fig.1: "Stress-induced palmitoylation drives JNK3 to the Golgi complex" - "Together, these results indicate that palmitoylation promoted the association of JNK3 with the Golgi complex independently of its kinase activity." Fig.2: "Golgi-associated JNK3 mediates stress-induced reduction of surface AMPAR" - "Expression of JNK3 Parlm or coexpression of JNK3 with zD17 in either rat hippocampal neurons or COS7 cells induced the entrapment of VSVG in the Golgi complex (fig. S4, A and B). The disruption of VSVG secretion was independent of JNK3 kinase activity because VSVG accumulation in the Golgi also occurred in cells overexpressing the kinase-deficient mutants of JNK3 and JNK3 Parlm (Fig. 2A and fig. S4B)" - "Given that the palmitoylation of JNK3 in primary neurons was increased after NMDA treatment (Fig. 1F), we investigated whether JNK3 inhibited stress-induced secretory trafficking in neurons by monitoring the trafficking of AMPAR GluR1 in response to NMDA-induced neuronal stress" - "A significant and gradual reduction of surface, but not total, GluR1 was detected in rat hippocampal or cortical neurons challenged with NMDA despite the presence of the JNK inhibitors SP600125 or NIMoE (Fig. 2C and fig. S6, B and C). This reduction of surface GluR1 was mostly prevented by short hairpin RNA (shRNA)-mediated knockdown of endogenous JNK3 (Fig. 2D), which could be reversed by overexpressing the shRNA-resistant kinase-deficient JNK3 mutant (JNK3 KD) but not the kinase-deficient JNK3 KD-CS mutant, which cannot be palmitoylated (Fig. 2E)." 23/2/2018 PIm - The application of NMDA and the transport of AMPARs places this data in synaptic context.. Experimental description: From "MATERIALS AND METHODS" Cell culture and materials: ...Primary cortical or hippocampal neuronal cultures were prepared from Wistar rat (University of British Columbia Animal Care Centre) brains at embryonic days 18 to 19... The GFP-tagged GluR1 wild-type and the C585S mutant constructs were a gift from R. Huganir. The constructs expressing FLAG-JNK1, FLAG-JNK2, FLAG-JNK3, BDNF-GFP, and VSVGts045-CFP (cyan fluorescent protein) were purchased from Addgene. The expression construct of rat Sac1 was purchased from OriGene....
Gene products: Mapk10

Annotated activities:
1. activity of Mapk10 [cell fractionation, cell-based assay, confocal microscopy, over expression analysis, qualitative western immunoblotting: PMID 23838184]
   occurs in: postsynaptic Golgi apparatus (part of glutamatergic synapse (part of hippocampal formation)) [PMID 23838184]